biochanin A
Type: natural product

Targets:
- Estrogen-related receptor-α [ESRRA] (agonist; human; PMID 14638870)
- Estrogen-related receptor-β [ESRRB] (agonist; human; PMID 14638870)
- Estrogen-related receptor-γ [ESRRG] (agonist; human; PMID 14638870)